Type: chemical
Organism: Homo sapiens

Targets:
1. [this chemical] down-regulates the activity of BMX by chemical inhibition. PMID 24556163
2. [this chemical] down-regulates the activity of BTK by chemical inhibition. PMID 24556163
3. [this chemical] down-regulates the activity of EGFR by chemical inhibition. PMID 24556163
4. [this chemical] down-regulates the activity of ERBB2 by chemical inhibition. PMID 24556163
5. [this chemical] down-regulates the activity of ITK by chemical inhibition. PMID 24556163
6. [this chemical] down-regulates the activity of JAK3 by chemical inhibition. PMID 24556163
7. [this chemical] down-regulates the activity of TEC by chemical inhibition. PMID 24556163

Regulator: 9-(1-Methyl-4-pyrazolyl)-1-[1-(1-oxoprop-2-enyl)-2,3-dihydroindol-6-yl]-2-benzo[h][1,6]naphthyridinone
Identifier: CID:71748056